MNXR202842: reaction in the MetaNetX namespace

Reaction: S-adenosyl-L-homocysteine (MNXM1102167) + a 5'-end (N(2),N(7)-dimethyl 5'-triphosphoguanosine)-ribonucleoside in snRNA (MNXM1563440) = S-adenosyl-L-methionine (MNXM1363767) + a 5'-end (N(7)-methyl 5'-triphosphoguanosine)-ribonucleoside in snRNA (MNXM1563438)
Not balanced or not checked.

The same reaction in each source database:
- Rhea 78471: a 5'-end (N(7)-methyl 5'-triphosphoguanosine)-ribonucleoside in snRNA + S-adenosyl-L-methionine = a 5'-end (N(2),N(7)-dimethyl 5'-triphosphoguanosine)-ribonucleoside in snRNA + S-adenosyl-L-homocysteine + H(+)
